TRNA-queuosine biosynthesis in Shewanella sediminis (strain HAW-EB3)

Class: tRNA modification

Member: Queuine tRNA-ribosyltransferase, gene tgt (Ssed_2892), UniProt A8FXC6, EC 2.4.2.29
  7-aminomethyl-7-carbaguanine + guanosine(34) in tRNA = 7-aminomethyl-7-carbaguanosine(34) in tRNA + guanine [RHEA:24104]
  Cofactors: Zn(2+)
  Evidence for the pathway: by sequence model
